Curated chemical-gene interactions, Comparative Toxicogenomics Database
Organism: Cavia porcellus

The compound results in increased phosphorylation of protein:
- MAPK1, MAPK3, MYL9 (PMID 16899767)

Interactions in context:
- 2-(2-amino-3-methoxyphenyl)-4H-1-benzopyran-4-one inhibits the reaction [the compound results in increased phosphorylation of MAPK1 protein] (PMID 16899767)
- 2-(2-amino-3-methoxyphenyl)-4H-1-benzopyran-4-one inhibits the reaction [the compound results in increased phosphorylation of MAPK3 protein] (PMID 16899767)
- ML 7 inhibits the reaction [the compound results in increased phosphorylation of MYL9 protein] (PMID 16899767)
- Y 27632 inhibits the reaction [the compound results in increased phosphorylation of MYL9 protein] (PMID 16899767)

Compound: sphingosine phosphorylcholine (MeSH C005356)
